Pathway: UDP-N-acetyl-alpha-D-glucosamine biosynthesis
Organism: Pseudomonas aeruginosa (strain LESB58)

Class: Nucleotide-sugar biosynthesis

Sub-pathway: N-acetyl-alpha-D-glucosamine 1-phosphate from alpha-D-glucosamine 6-phosphate (route II)
Step 2 of 2: Bifunctional protein GlmU, gene glmU (PLES_59481), UniProt B7V789, EC 2.7.7.23, 2.3.1.157
  alpha-D-glucosamine 1-phosphate + acetyl-CoA = N-acetyl-alpha-D-glucosamine 1-phosphate + CoA + H(+) [RHEA:13725]
  N-acetyl-alpha-D-glucosamine 1-phosphate + UTP + H(+) = UDP-N-acetyl-alpha-D-glucosamine + diphosphate [RHEA:13509]
  Cofactors: Mg(2+)
  Location: Cytoplasm
  Evidence for the pathway: by sequence model

Sub-pathway: UDP-N-acetyl-alpha-D-glucosamine from N-acetyl-alpha-D-glucosamine 1-phosphate
Step 1 of 1: Bifunctional protein GlmU, gene glmU (PLES_59481), UniProt B7V789, EC 2.7.7.23, 2.3.1.157
  alpha-D-glucosamine 1-phosphate + acetyl-CoA = N-acetyl-alpha-D-glucosamine 1-phosphate + CoA + H(+) [RHEA:13725]
  N-acetyl-alpha-D-glucosamine 1-phosphate + UTP + H(+) = UDP-N-acetyl-alpha-D-glucosamine + diphosphate [RHEA:13509]
  Cofactors: Mg(2+)
  Location: Cytoplasm
  Function: Catalyzes the last two sequential reactions in the de novo biosynthetic pathway for UDP-N-acetylglucosamine (UDP-GlcNAc). The C-terminal domain catalyzes the transfer of acetyl group from acetyl coenzyme A to glucosamine-1-phosphate (GlcN-1-P) to produce N-acetylglucosamine-1-phosphate (GlcNAc-1-P), which is converted into UDP-GlcNAc by the transfer of uridine 5-monophosphate (from uridine 5-triphosphate), a reaction catalyzed by the N-terminal domain.
  Evidence for the pathway: by sequence model
